G protein-coupled receptor 107
KEGG ortholog K22985
Symbol: GPR107

[Functional classification]
* KEGG Orthology (KO) > Brite Hierarchies > Protein families: signaling and cellular processes > G protein-coupled receptors
* G protein-coupled receptors > Others > Others > Neuronostatin

[Genes in model organisms]
* Homo sapiens (human): GPR107
* Mus musculus (house mouse): Gpr107
* Drosophila melanogaster (fruit fly): CG12121
* Caenorhabditis elegans (nematode): C15H9.5
* Arabidopsis thaliana (thale cress): AT3G09570, Cand6, Cand7, AT5G42090
* Rattus norvegicus (rat): Gpr107
* Danio rerio (zebrafish): gpr107
* Oryza sativa japonica (Japanese rice): 4327461, 4339027, 4340012

[Cross-references]
* TC: 9.A.14.22.1 9.A.14.22.2 9.A.14.22.3

[References]
* Tafesse FG et al. GPR107, a G-protein-coupled receptor essential for intoxication by Pseudomonas aeruginosa exotoxin A, localizes to the Golgi and is cleaved by furin. J Biol Chem 289:24005-18 (2014) doi:10.1074/jbc.M114.589275
